Receptor: P2RY2
Organism: Homo sapiens
Protein name: P2Y purinoceptor 2

Ligands in cell-cell communication lists:
1. Adenosine triphosphate: listed by MEBOCOST, MetaLinksDB; metabolite receptor; metabolite activation; metabolite binding; score 998; PMID 24335194
2. Uridine triphosphate: listed by MEBOCOST, MetaLinksDB; metabolite receptor; metabolite activation; metabolite binding; score 987; PMID 24335194
3. ADP: listed by MetaLinksDB; metabolite activation; score 920
4. AGT (Angiotensinogen): listed by NicheNet v1; predicted
5. AVP (Vasopressin-neurophysin 2-copeptin): listed by NicheNet v1; predicted
6. Adenosine monophosphate: listed by MetaLinksDB; metabolite binding; score 600
7. CCK (Cholecystokinin): listed by NicheNet v1; predicted
8. EDN1 (Endothelin-1): listed by NicheNet v1; predicted
9. EDN2 (Endothelin-2): listed by NicheNet v1; predicted
10. EDN3 (Endothelin-3): listed by NicheNet v1; predicted
11. F2 (Prothrombin): listed by NicheNet v1; predicted
12. GAST (Gastrin): listed by NicheNet v1; predicted
13. GCG (Pro-glucagon): listed by NicheNet v1; predicted
14. GHRL (Appetite-regulating hormone): listed by NicheNet v1; predicted
15. GNRH1 (Progonadoliberin-1): listed by NicheNet v1; predicted
16. GRP (Gastrin-releasing peptide): listed by NicheNet v1; predicted
17. Guanosine diphosphate: listed by MetaLinksDB; metabolite binding; score 900
18. HCRT (Hypocretin neuropeptide precursor): listed by NicheNet v1; predicted
19. NMB (Neuromedin-B): listed by NicheNet v1; predicted
20. NPFF (Pro-FMRFamide-related neuropeptide FF): listed by NicheNet v1; predicted
21. NTS (Neurotensin/neuromedin N): listed by NicheNet v1; predicted
22. OXT (Oxytocin-neurophysin 1 proprotein): listed by NicheNet v1; predicted
23. PMCH (Pro-MCH): listed by NicheNet v1; predicted
24. PROK1 (Prokineticin-1): listed by NicheNet v1; predicted
25. QRFP (Orexigenic neuropeptide QRFP): listed by NicheNet v1; predicted
26. SAA1 (Serum amyloid A-1 protein): listed by NicheNet v1; predicted
27. TRH (Pro-thyrotropin-releasing hormone): listed by NicheNet v1; predicted
28. UTS2 (Urotensin-2): listed by NicheNet v1; predicted
29. UTS2B (Urotensin-2B): listed by NicheNet v1; predicted
30. Uridine 5'-diphosphate: listed by MetaLinksDB; metabolite activation; score 920
31. XCL1 (Lymphotactin): listed by NicheNet v1; predicted
32. XCL2 (Cytokine SCM-1 beta): listed by NicheNet v1; predicted